MetaCyc pathway: superpathway of lipopolysaccharide biosynthesis

33 reactions in ModelSEED biochemistry, ordered through shared intermediates.

1. rxn01117 | D-arabinose-5-phosphate aldose-ketose-isomerase | D-Arabinose5-phosphate <=> D-Ribulose5-phosphate | EC 5.3.1.13; dG'0 0.6 +/- 0.2 kcal/mol (openTECR)
2. rxn02331 | phosphoenolpyruvate:D-arabinose-5-phosphate C-(1-carboxyvinyl)transferase (phosphate-hydrolysing, 2-carboxy-2-oxoethyl-forming) | H2O + Phosphoenolpyruvate + D-Arabinose5-phosphate => Phosphate + 3-Deoxy-D-manno-octulosonate8-phosphate | EC 2.5.1.55, 4.1.2.16; dG'0 -16.8 +/- 0.7 kcal/mol (eQuilibrator)
3. rxn02404 | 3-Deoxy-D-manno-octulosonate-8-phosphate 8-phosphohydrolase | H2O + 3-Deoxy-D-manno-octulosonate8-phosphate <=> Phosphate + KDO | EC 3.1.3.45; dG'0 -1.8 +/- 0.5 kcal/mol (eQuilibrator)
4. rxn02405 | CTP:3-deoxy-D-manno-octulosonate cytidylyltransferase | CTP + KDO => PPi + CMP-KDO | EC 2.7.7.38
5. rxn03182 | CMP-3-deoxy-D-manno-oct-2-ulosonate:lipid IVA 3-deoxy-D-manno-oct-2-ulosonate transferase | CMP-KDO + Lipid IV(A) => CMP + H+ + KDO-lipid IV(A) | EC 2.4.99.12
6. rxn03439 | CMP-3-deoxy-D-manno-oct-2-ulosonate:(KDO)-lipid IVA 3-deoxy-D-manno-oct-2-ulosonate transferase | CMP-KDO + KDO-lipid IV(A) => CMP + H+ + kdo2-lipid iva | EC 2.4.99.13
7. rxn03130 | UDP-2,3-bis[(3R)-3-hydroxymyristoyl]-alpha-D-glucosamine 2,3-bis[(3R)-3-hydroxymyristoyl]-beta-D-glucosaminyl 1-phosphate phosphohydrolase | H2O + UDP-2,3-bis(3-hydroxytetradecanoyl)glucosamine => 2 H+ + UMP + Lipid X | EC 3.6.1.54
8. rxn03159 | UDP-2,3-bis(3-hydroxytetradecanoyl)glucosamine:2,3-bis-(3-hydroxytetradecanoyl)-alpha-D-glucosaminyl-1-phosphate 2,3-bis(3-hydroxytetradecanoyl)-glucosaminyltransferase | UDP-2,3-bis(3-hydroxytetradecanoyl)glucosamine + Lipid X <=> UDP + H+ + Lipid A disaccharide | EC 2.4.1.182; dG'0 -3.6 +/- 0.5 kcal/mol (eQuilibrator)
9. rxn03181 | ATP:2,3,2',3'-tetrakis(3-hydroxytetradecanoyl)-D-glucosaminyl-beta-D-1,6-glucosaminyl-alpha-phosphate 4-O'-phosphotransferase | ATP + Lipid A disaccharide <=> ADP + H+ + Lipid IV(A) | EC 2.7.1.130; dG'0 -2.6 +/- 0.4 kcal/mol (eQuilibrator)
10. rxn06723 | (3R)-3-hydroxymyristoyl-[acyl-carrier protein]:UDP-3-O-[(3R)-3-hydroxymyristoyl]-alpha-D-glucosamine N-acetyltransferase | UDP-2,3-bis(3-hydroxytetradecanoyl)glucosamine + ACP <=> UDP-3-O-(beta-hydroxymyristoyl)-D-glucosamine + HMA | EC 2.3.1.191
11. rxn06729 | (R)-3-Hydroxytetradecanoly-[acyl-carrier-protein]:UDP-N-acetyl-glucosamine 3-O-(3-hydroxytetradecanoyl)transferase | UDP-N-acetylglucosamine + H+ + HMA <=> UDP-3-O-(beta-hydroxymyristoyl)-N-acetylglucosamine + ACP | EC 2.3.1.129
12. rxn03146 | UDP-3-O-[(3R)-3-hydroxymyristoyl]-N-acetylglucosamine amidohydrolase | H2O + UDP-3-O-(beta-hydroxymyristoyl)-N-acetylglucosamine <=> Acetate + UDP-3-O-(beta-hydroxymyristoyl)-D-glucosamine | EC 3.5.1.108; dG'0 -2.1 +/- 0.6 kcal/mol (eQuilibrator)
13. rxn06865 | R05146 | Lauroyl-KDO2-lipid IV(A) + ACP <=> kdo2-lipid iva + Dodecanoyl-ACP | EC 2.3.1.-, 2.3.1.241
14. rxn20223 | MYRISTOYLACYLTRAN-RXN.c | Lauroyl-KDO2-lipid IV(A) + Myristoyl-ACPs <=> kdo2-lipid a + ACP | EC 2.3.1.-, 2.3.1.243
15. rxn08710 | RXN0-5118.c | kdo2-lipid a + ADP-L-glycero-D-manno-heptose <=> ADP + H+ + heptosyl-kdo2-lipidA | EC 2.4.-.-
16. rxn08711 | RXN0-5061.c | ADP-L-glycero-D-manno-heptose + heptosyl-kdo2-lipidA <=> ADP + H+ + heptosyl-heptosyl-kdo2-lipidA | EC 2.-.-.-
17. rxn26102 | RXN0-5120.c | heptosyl-heptosyl-kdo2-lipidA + UDP-GLUCOSE <=> UDP + H+ + glucosyl-(heptosyl)2-Kdo2-lipid A | EC 2.4.1.58; dG'0 -2.1 +/- 0.5 kcal/mol (eQuilibrator)
18. rxn26106 | RXN0-5121.c | ATP + glucosyl-(heptosyl)2-Kdo2-lipid A <=> ADP + H+ + glucosyl-(heptosyl)2-Kdo2-lipid A-phosphate | EC 2.7.1.-; dG'0 -5.7 +/- 0.4 kcal/mol (eQuilibrator)
19. rxn26108 | RXN0-5122.c | ADP-L-glycero-D-manno-heptose + glucosyl-(heptosyl)2-Kdo2-lipid A-phosphate <=> ADP + H+ + glucosyl-(heptosyl)3-Kdo2-lipid A-phosphate | EC 2.4.-.-
20. rxn26110 | RXN0-5123.c | ATP + glucosyl-(heptosyl)3-Kdo2-lipid A-phosphate <=> ADP + H+ + glucosyl-(heptosyl)3-Kdo2-lipid A-bisphosphate | EC 2.7.1.-; dG'0 -7.3 +/- 0.4 kcal/mol (eQuilibrator)
21. rxn26112 | RXN0-5124.c | UDP-galactose + glucosyl-(heptosyl)3-Kdo2-lipid A-bisphosphate <=> UDP + H+ + galactosyl-glucosyl-(heptosyl)3-Kdo2-lipid A-bisphosphate | EC 2.4.1.44; dG'0 -2.4 +/- 0.6 kcal/mol (eQuilibrator)
22. rxn26113 | RXN0-5125.c | galactosyl-glucosyl-(heptosyl)3-Kdo2-lipid A-bisphosphate + UDP-GLUCOSE <=> UDP + H+ + galactosyl-(glucosyl)2-(heptosyl)3-Kdo2-lipid A-bisphosphate | EC 2.4.1.44; dG'0 -2.1 +/- 0.5 kcal/mol (eQuilibrator)
23. rxn26115 | RXN0-5126.c | galactosyl-(glucosyl)2-(heptosyl)3-Kdo2-lipid A-bisphosphate + UDP-GLUCOSE <=> UDP + H+ + galactosyl-(glucosyl)3-(heptosyl)3-Kdo2-lipid A-bisphosphate | EC 2.4.1.58; dG'0 -2.1 +/- 0.5 kcal/mol (eQuilibrator)
24. rxn26117 | RXN0-5127.c | ADP-L-glycero-D-manno-heptose + galactosyl-(glucosyl)3-(heptosyl)3-Kdo2-lipid A-bisphosphate => ADP + lipid A-core | EC 2.4.-.-
25. rxn46135 | unnamed reaction | UDP-N-acetylglucosamine + core oligosaccharide-lipid A (E. coli K-12 core type) (no GlcNAc) <=> UDP + H+ + lipid A-core | EC 2.4.1.56
26. rxn43142 | unnamed reaction | D-Arabinose5-phosphate <=> D-arabinofuranose 5-phosphate | dG'0 0.1 +/- 0.6 kcal/mol (eQuilibrator)
27. rxn43138 | unnamed reaction | H2O + Phosphoenolpyruvate + D-arabinofuranose 5-phosphate => Phosphate + 3-Deoxy-D-manno-octulosonate8-phosphate | EC 2.5.1.55; dG'0 -16.9 +/- 0.4 kcal/mol (eQuilibrator)
28. rxn47793 | unnamed reaction | PPi => CTP + KDO | EC 2.7.7.38
29. rxn37435 | RXN0-5120.c.metaexp.CPD-12575 | UDP-glucose + heptosyl-heptosyl-kdo2-lipidA <=> UDP + H+ + glucosyl-(heptosyl)2-Kdo2-lipid A | EC 2.4.1.58; dG'0 -1.4 +/- 0.6 kcal/mol (eQuilibrator)
30. rxn37437 | RXN0-5125.c.metaexp.CPD-12575 | UDP-glucose + galactosyl-glucosyl-(heptosyl)3-Kdo2-lipid A-bisphosphate <=> UDP + H+ + galactosyl-(glucosyl)2-(heptosyl)3-Kdo2-lipid A-bisphosphate | EC 2.4.1.44, 2.4.1.73; dG'0 -1.4 +/- 0.6 kcal/mol (eQuilibrator)
31. rxn37438 | RXN0-5126.c.metaexp.CPD-12575 | UDP-glucose + galactosyl-(glucosyl)2-(heptosyl)3-Kdo2-lipid A-bisphosphate <=> UDP + H+ + galactosyl-(glucosyl)3-(heptosyl)3-Kdo2-lipid A-bisphosphate | EC 2.4.1.58; dG'0 -1.4 +/- 0.6 kcal/mol (eQuilibrator)
32. rxn42298 | unnamed reaction | ADP-L-glycero-D-manno-heptose + galactosyl-(glucosyl)3-(heptosyl)3-Kdo2-lipid A-bisphosphate <=> ADP + H+ + core oligosaccharide-lipid A (E. coli K-12 core type) (no GlcNAc) | EC 2.4.1.M47
33. rxn41869 | unnamed reaction | glucosyl-(heptosyl)3-Kdo2-lipid A-bisphosphate + UDP-D-galactopyranose <=> UDP + H+ + galactosyl-glucosyl-(heptosyl)3-Kdo2-lipid A-bisphosphate | EC 2.4.1.44; dG'0 -3.0 +/- 0.5 kcal/mol (eQuilibrator)

Classes: Fatty Acid and Lipid Biosynthesis

Contains: (Kdo)2-lipid A biosynthesis I; CMP-3-deoxy-D-manno-octulosonate biosynthesis; Kdo transfer to lipid IVA I; Lipid A-core biosynthesis (E. coli K-12); lipid IVA biosynthesis